Equation: hydrogencarbonate + H(+) = CO2 + H2O
Left side:
- hydrogencarbonate: CHEBI:17544; formula CHO3, charge -1; SMILES O=C([O-])O
- H(+) [hydron]: CHEBI:15378; formula H, charge 1; SMILES [H+]
Right side:
- CO2 [carbon dioxide]: CHEBI:16526; formula CO2, charge 0; SMILES O=C=O
- H2O [water]: CHEBI:15377; formula H2O, charge 0; SMILES O
Reaction SMILES (left to right): O=C([O-])O.[H+]>>O=C=O.[H]O[H]
Status: approved, chemically balanced.

Enzymes curated in Swiss-Prot (142 proteins, 76 organisms):
- Arabidopsis thaliana (Mouse-ear cress): ACA5 (F4HUC4); ACA2 (F4IHR4); ACA4 (F4JIK2); ACA1 (O04846; experimental; PMID:21695217); BCA1 (P27140; by sequence model); BCA2 (P42737); ACA7 (Q8L817); BCA5 (Q94CE3); BCA4 (Q94CE4; experimental; PMID:20010812); BCA6 (Q9C6F5); ACA8 (Q9FM99); ACA3 (Q9FYE3); ACA6 (Q9SUB4); BCA3 (Q9ZUC2)
- Candida albicans (strain SC5314 / ATCC MYA-2876) (Yeast): NCE103 (Q5AJ71; experimental; PMID:18723348, PMID:19297172, PMID:19375309, PMID:19450983, PMID:20061162, PMID:20299219, PMID:21332115, PMID:22209456)
- Chionodraco hamatus (Antarctic teleost icefish) (Chaenichthys rhinoceratus hamatus): ca1 (P83299; experimental; PMID:17510781)
- Dioscorea japonica (Japanese yam): dioA3 (A7MAQ2; experimental; PMID:22195572, PMID:25747844)
- Dioscorea polystachya (Chinese yam): DB3S (Q75N34; experimental; PMID:10552514)
- Escherichia coli (strain K12): cynT (P0ABE9; experimental; PMID:1740425); can (P61517; experimental; PMID:11316870)
- Geobacillus kaustophilus (strain HTA426): GK2848 (Q5KW03; experimental; PMID:23385759, PMID:33610046)
- Haemophilus influenzae (strain ATCC 51907 / DSM 11121 / KW20 / Rd): can (P45148; experimental; PMID:16584170)
- Halothiobacillus neapolitanus (strain ATCC 23641 / DSM 15147 / CIP 104769 / NCIMB 8539 / c2) (Thiobacillus neapolitanus): csoS3 (O85042; experimental; PMID:14729686, PMID:17012396)
- Homo sapiens (Human): CA12 (O43570; experimental; PMID:15686894, PMID:19186056, PMID:19206230, PMID:26911677); CA1 (P00915; experimental; PMID:10550681, PMID:16506782, PMID:16686544, PMID:16807956, PMID:17127057, PMID:17314045, PMID:17407288, PMID:19186056, PMID:19206230, PMID:4994926); CA2 (P00918; experimental; PMID:11327835, PMID:11802772, PMID:11831900, PMID:12056894, PMID:12171926, PMID:1336460, PMID:14736236, PMID:15300855, PMID:15453828, PMID:15667203, PMID:15865431, PMID:16106378, PMID:16214338, PMID:16290146, PMID:16686544, PMID:16759856, PMID:16807956, PMID:17127057, PMID:17251017, PMID:17314045, PMID:17330962, PMID:17346964, PMID:17540563, PMID:17588751, PMID:17705204, PMID:18024029, PMID:18162396, PMID:18266323, PMID:18374572, PMID:18481843, PMID:18640037, PMID:18942852, PMID:1909891, PMID:1910042, PMID:19170619, PMID:19186056, PMID:19206230, PMID:19520834, PMID:19778001, PMID:4994926, PMID:7761440, PMID:7901850, PMID:8218160, PMID:8262987, PMID:8399159, PMID:8451242, PMID:8485129, PMID:8639494, PMID:9265618, PMID:9398308); CA3 (P07451; experimental; PMID:16042381, PMID:17427958, PMID:17826101, PMID:19186056, PMID:19206230); CA4 (P22748; physiological direction left-to-right and right-to-left; experimental; PMID:15563508, PMID:16686544, PMID:16807956, PMID:17127057, PMID:17314045, PMID:17652713, PMID:17705204, PMID:19186056, PMID:19206230, PMID:7625839, PMID:9054574); CA6 (P23280; experimental; PMID:17228881, PMID:17314045, PMID:17705204, PMID:19186056, PMID:19206230); CA5A (P35218; physiological direction left-to-right and right-to-left; experimental; PMID:16686544, PMID:16807956, PMID:17127057, PMID:17314045, PMID:19186056, PMID:19206230, PMID:24530203, PMID:8356065); CA7 (P43166; experimental; PMID:15686895, PMID:16686544, PMID:16807956, PMID:17127057, PMID:17314045, PMID:17705204, PMID:19186056, PMID:19206230); CA9 (Q16790; physiological direction left-to-right and right-to-left; experimental; PMID:11676494, PMID:17314045, PMID:17705204, PMID:18703501, PMID:19186056, PMID:19206230, PMID:19805286); CA13 (Q8N1Q1; physiological direction left-to-right and right-to-left; experimental; PMID:18618712); CA14 (Q9ULX7; experimental; PMID:16039848, PMID:16686544, PMID:16807956, PMID:17127057, PMID:17314045, PMID:17705204, PMID:19186056, PMID:19206230); CA5B (Q9Y2D0; physiological direction left-to-right and right-to-left; experimental; PMID:10409679, PMID:16302824, PMID:17314045, PMID:17705204, PMID:19186056, PMID:19206230)
- Hydrogenovibrio crunogenus (strain DSM 25203 / XCL-2) (Thiomicrospira crunogena): csoS3 (Q31HD6; experimental; PMID:20400567)
- Lobophytum crassum (Soft coral): (P84537; experimental; PMID:16670968)
- Methanosarcina thermophila (strain ATCC 43570 / DSM 1825 / OCM 12 / VKM B-1830 / TM-1): MSTHT_0588 (P40881; experimental; PMID:8041719)
- Mus musculus (Mouse): Ca2 (P00920; by similarity); Ca1 (P13634; by similarity); Ca3 (P16015; by similarity); Ca6 (P18761; by similarity); Ca5a (P23589; physiological direction left-to-right and right-to-left; experimental; PMID:7929150, PMID:7937950); Ca4 (Q64444; physiological direction left-to-right and right-to-left; by similarity); Ca12 (Q8CI85; by similarity); Ca9 (Q8VHB5; physiological direction left-to-right and right-to-left; by similarity); Ca15 (Q99N23); Ca13 (Q9D6N1; physiological direction left-to-right and right-to-left; experimental; PMID:14600151, PMID:17314045, PMID:19186056, PMID:19206230); Ca7 (Q9ERQ8; experimental; PMID:9692974); Ca5b (Q9QZA0; physiological direction left-to-right and right-to-left; experimental; PMID:10677517); Ca14 (Q9WVT6; curator inference; PMID:14660577)
- Mycobacterium tuberculosis (strain ATCC 25618 / H37Rv): mtcA1 (P9WPJ7; experimental; PMID:19317447, PMID:19438226); mtcA2 (P9WPJ9; experimental; PMID:15753099)
- Nesocodon mauritianus (Blue Mauritius bellflower) (Wahlenbergia mauritiana): NEC1 (P0DO50; physiological direction left-to-right; experimental; PMID:35074876)
- Nicotiana langsdorffii x Nicotiana sanderae (Ornamental tobacco): NEC3 (Q84UV8; experimental; PMID:15284496)
- Nostoc sp. (strain PCC 7120 / SAG 25.82 / UTEX 2576): ecaA (P94170); all2909 (Q8YT18; physiological direction right-to-left; experimental; PMID:34006275); ccmM (Q8YYI3; experimental; PMID:24907906)
- Parasynechococcus marenigrum (strain WH8102): csoS3 (Q7TTT8; experimental; PMID:14729686)
- Phlegmariurus tetrastichus (Tropical firmoss) (Lycopodium tetrastichum): CAL3 (P0DXL5; physiological direction left-to-right; experimental; PMID:37938780)
- Pinctada fucata (Akoya pearl oyster) (Pinctada imbricata fucata): (A0ZSF2); (Q27908; experimental; PMID:8790386)
- Prochlorococcus marinus (strain MIT 9313): csoS3 (Q7V6G1; experimental; PMID:14729686)
- Prochlorococcus marinus subsp. pastoris (strain CCMP1986 / NIES-2087 / MED4): csoS3 (Q7V2C7; experimental; PMID:14729686)
- Rattus norvegicus (Rat): Ca1 (B0BNN3; by similarity); Ca3 (P14141; by similarity); Ca2 (P27139; by similarity); Ca5a (P43165; physiological direction left-to-right and right-to-left; experimental; PMID:7937950); Ca4 (P48284; physiological direction left-to-right and right-to-left; by similarity); Ca5b (Q66HG6; physiological direction left-to-right and right-to-left; by similarity)
- Saccharomyces cerevisiae (strain ATCC 204508 / S288c) (Baker's yeast): NCE103 (P53615; experimental; PMID:15813743, PMID:18993072)
- Synechocystis sp. (strain ATCC 27184 / PCC 6803 / Kazusa): ccaA (Q54735; experimental; PMID:17993516, PMID:9617794)
- Thermosynechococcus vestitus (strain NIES-2133 / IAM M-273 / BP-1): ccmM (Q8DKB5; experimental; PMID:20133749)
- Acropora millepora (Staghorn coral) (Heteropora millepora): (B8V7P3; by similarity)
- Aspergillus nidulans (strain FGSC A4 / ATCC 38163 / CBS 112.46 / NRRL 194 / M139) (Emericella nidulans): AN1805 (Q5BCC5)
- Bacillus subtilis (strain 168): yvdA (O06983); ytiB (O34872)
- Bos taurus (Bovine): CA2 (P00921; by similarity); CA6 (P18915; by similarity); CA1 (Q1LZA1; by similarity); CA3 (Q3SZX4; by similarity); CA4 (Q95323; physiological direction left-to-right and right-to-left; by similarity)
- Caenorhabditis briggsae: bca-1 (A8XKV0; curator inference)
- Caenorhabditis elegans: cah-5 (Q10462); bca-1 (Q22460; curator inference); cah-3 (Q27504)
- Canis lupus familiaris (Dog) (Canis familiaris): CA6 (Q865C0; by similarity)
- Chlamydomonas reinhardtii (Chlamydomonas smithii): CAH1 (P20507); CAH2 (P24258)
- Danio rerio (Zebrafish) (Brachydanio rerio): cahz (Q92051)
- Dunaliella salina (Green alga) (Protococcus salinus): DCA (P54212)
- Equus caballus (Horse): CA1 (P00917; by similarity); CA3 (P07450; by similarity)
- Escherichia coli O157:H7: cynT (P0ABF0; by similarity)
- Flaveria bidentis (Coastal plain yellowtops) (Ethulia bidentis): (P46510)
- Flaveria brownii (Brown's yellowtops): (P46511)
- Flaveria linearis (Narrowleaf yellowtops): (P46512); (P46513)
- Flaveria pringlei: (P46281)
- Gallus gallus (Chicken): CA2 (P07630; by similarity)
- Gorilla gorilla gorilla (Western lowland gorilla): CA1 (Q7M316; by similarity)
- Helicobacter pylori (strain ATCC 700392 / 26695) (Campylobacter pylori): cynT (O24855)
- Helicobacter pylori (strain J99 / ATCC 700824) (Campylobacter pylori J99): cynT (Q9ZN54)
- Hordeum vulgare (Barley): (P40880)
- Klebsiella pneumoniae: cah (O52535)
- Lottia gigantea (Giant owl limpet): (B3A0P2; by similarity); (B3A0Q6)
- Macaca mulatta (Rhesus macaque): CA1 (P00916; by similarity)
- Macaca nemestrina (Pig-tailed macaque): CA1 (P35217; by similarity)
- Magallana nippona (Iwagaki oyster) (Crassostrea nippona): (A0ZSF6); (A0ZSF7)
- Methanocaldococcus jannaschii (strain ATCC 43067 / DSM 2661 / JAL-1 / JCM 10045 / NBRC 100440) (Methanococcus jannaschii): MJ0304 (Q57752; by similarity)
- Mizuhopecten yessoensis (Japanese scallop) (Patinopecten yessoensis): (A0ZSF4); (A0ZSF5)
- Monodelphis domestica (Gray short-tailed opossum): CA1 (Q8HY33; by similarity)
- Mycobacterium bovis (strain ATCC BAA-935 / AF2122/97): BQ2027_MB1315 (P64798; by similarity)
- Mycobacterium tuberculosis (strain CDC 1551 / Oshkosh): mtcA1 (P9WPJ6); mtcA2 (P9WPJ8)
- Mycolicibacterium smegmatis (strain ATCC 700084 / mc(2)155) (Mycobacterium smegmatis): cynT (A0R566)
- Neisseria gonorrhoeae: cah (Q50940)
- Nicotiana tabacum (Common tobacco): (P27141)
- Oryctolagus cuniculus (Rabbit): CA2 (P00919; by similarity); CA1 (P07452; by similarity); CA4 (P48283; physiological direction left-to-right and right-to-left; by similarity); CA12 (Q9MZ30; by similarity)
- Ovis aries (Sheep): CA2 (P00922; by similarity); CA6 (P08060; by similarity); CA1 (P48282; by similarity)
- Pan troglodytes (Chimpanzee): CA1 (Q7M317; by similarity)
- Pectobacterium atrosepticum (strain SCRI 1043 / ATCC BAA-672) (Erwinia carotovora subsp. atroseptica): cah (Q6DAJ6)
- Pectobacterium carotovorum (Erwinia carotovora): cah (O52538)
- Pinctada maxima (Silver-lipped pearl oyster) (White-lipped pearl oyster): (A0ZSF3); (Q9NL38)
- Pisum sativum (Garden pea) (Lathyrus oleraceus): (P17067)
- Pseudaspius hakonensis (Big-scaled redfin) (Tribolodon hakonensis): ca2 (Q8UWA5; by similarity)
- Pseudomonas aeruginosa (strain ATCC 15692 / DSM 22644 / CIP 104116 / JCM 14847 / LMG 12228 / 1C / PRS 101 / PAO1): cynT (Q9I262)
- Schizosaccharomyces pombe (strain 972 / ATCC 24843) (Fission yeast): nce103 (O94255)
- Shigella flexneri: can (P61518)
- Spinacia oleracea (Spinach): (P16016)
- Streptococcus thermophilus: (P83329)
- Sus scrofa (Pig): CA3 (Q5S1S4; by similarity)
- Synechococcus elongatus (strain ATCC 33912 / PCC 7942 / FACHB-805) (Anacystis nidulans R2): ccaA (P27134; by similarity)

Literature: PMID:12500287, PMID:10978542, PMID:3151019, PMID:15284496, PMID:9336012, PMID:21695217, PMID:9761692, PMID:2514797, PMID:15667203

Enzyme classification: EC 4.2.1.1, carbonic anhydrase
Gene Ontology function: GO:0004089 carbonate dehydratase activity
Cross-references: Reactome R-HSA-1237059.4; Reactome R-HSA-1237081.2; Reactome R-HSA-1475017.2; Reactome R-HSA-1475022.2; Reactome R-HSA-1475028.2; Reactome R-HSA-1475436.3; M-CSA M0216; Reactome R-HSA-1237045.2; Reactome R-HSA-1237047.4; Reactome R-HSA-1475025.3; Reactome R-HSA-1475026.4; Reactome R-HSA-1475032.3; Reactome R-HSA-1475435.3; KEGG R00132; EcoCyc RXN0-5224; MetaCyc RXN0-5224
Rhea entry RHEA:10748.
